XMP biosynthesis via salvage pathway in Cereibacter sphaeroides (strain ATCC 17023 / DSM 158 / JCM 6121 / CCUG 31486 / LMG 2827 / NBRC 12203 / NCIMB 8253 / ATH 2.4.1.) (Rhodobacter sphaeroides)

Class: Purine metabolism

Sub-pathway: XMP from xanthine
Step 1 of 1: Xanthine-guanine phosphoribosyltransferase, gene gpt (RHOS4_09300), UniProt Q3J3Y6, EC 2.4.2.-, 2.4.2.22
  guanine + 5-phospho-alpha-D-ribose 1-diphosphate => GMP + diphosphate [RHEA:25424]
  xanthine + 5-phospho-alpha-D-ribose 1-diphosphate => XMP + diphosphate [RHEA:10800]
  hypoxanthine + 5-phospho-alpha-D-ribose 1-diphosphate => IMP + diphosphate [RHEA:17973]
  Cofactors: Mg(2+)
  Location: Cell inner membrane; Peripheral membrane protein
  Evidence for the pathway: by sequence model
